ctnnb2 (ZFIN:ZDB-GENE-040426-2575)
GO-CAM causal activity model. Organism: Danio rerio.

Annotated activities:
- ctnnb2 acts causally upstream of or within dorsal/ventral axis specification [genetic interaction: PMID 25335865]
- ctnnb2 acts causally upstream of or within determination of dorsal identity [mutant phenotype: PMID 28829046]
- ctnnb2 acts causally upstream of or within canonical Wnt signaling pathway [genetic interaction: PMID 16890162]
- ctnnb2 acts causally upstream of or within dorsal/ventral pattern formation [mutant phenotype: PMID 16890162]
- ctnnb2 acts causally upstream of or within convergent extension [genetic interaction: PMID 22057270]
- ctnnb2 has protein binding; input tob1a [physical interaction: PMID 16890162]
- ctnnb2 has protein binding; input nup62l [physical interaction: PMID 25605329]
- ctnnb2 has protein binding; input ctnnb2; input nr5a2 [physical interaction: PMID 28642062]
Other statements:
- ctnnb2 (located in nucleus) [direct assay: PMID 16890162]